MetaCyc pathway: superpathway of the 3-hydroxypropanoate cycle

21 reactions in ModelSEED biochemistry, ordered through shared intermediates.

1. rxn00102 | carbonate hydro-lyase (carbon-dioxide-forming) | H+ + H2CO3 <=> H2O + CO2 | EC 4.2.1.1; dG'0 0.8 +/- 0.0 kcal/mol (Group contribution)
2. rxn02181 | 3-Hydroxypropionyl-CoA hydro-lyase | 3-Hydroxypropanoyl-CoA <=> H2O + Acrylyl-CoA | EC 4.2.1.116, 4.2.1.17; dG'0 0.7 +/- 0.5 kcal/mol (eQuilibrator)
3. rxn00668 | propanoyl-CoA:NADP+ 2-oxidoreductase | NADPH + H+ + Acrylyl-CoA => NADP + Propionyl-CoA | EC 1.3.1.-, 1.3.1.84
4. rxn01355 | Propanoyl-CoA:carbon-dioxide ligase (ADP-forming) | ATP + Propionyl-CoA + H2CO3 <=> ADP + Phosphate + H+ + D-methylmalonyl-CoA | EC 6.4.1.3; dG'0 1.0 +/- 2.8 kcal/mol (openTECR)
5. rxn01996 | Methylmalonyl-CoA epimerase | L-methylmalonyl-CoA <=> D-methylmalonyl-CoA | EC 5.1.99.1; dG'0 -0.0 +/- 0.0 kcal/mol (openTECR)
6. rxn16143 | mesaconyl-CoA C1,C4-CoA-mutase | Mesaconyl-CoA <=> Mesaconyl-C4-CoA | EC 2.8.3.-, 5.4.1.3; dG'0 0.0 +/- 0.0 kcal/mol (eQuilibrator)
7. rxn16142 | (3S)-citramalyl-CoA hydro-lyase (mesaconyl-C4-CoA-forming) | H2O + Mesaconyl-C4-CoA <=> L-Citramalyl-CoA | EC 4.2.1.153; dG'0 -1.6 +/- 0.5 kcal/mol (eQuilibrator)
8. rxn00177 | (3S)-citramalyl-CoA pyruvate-lyase (acetyl-CoA-forming) | L-Citramalyl-CoA <=> Pyruvate + Acetyl-CoA | EC 4.1.3.24, 4.1.3.25; dG'0 3.1 +/- 0.4 kcal/mol (eQuilibrator)
9. rxn26091 | RXN0-5055.c | Acetyl-CoA + Carboxybiotin-BCCP <=> Malonyl-CoA + BCCP-dimers | EC 6.4.1.2
10. rxn19235 | biotin-carboxyl-carrier-protein:carbon-dioxide ligase (ADP-forming) | ATP + H2CO3 + BCCP-dimers <=> ADP + Phosphate + H+ + Carboxybiotin-BCCP | EC 6.3.4.14
11. rxn16146 | 3-hydroxypropionate:CoA ligase (AMP-forming) | PPi + AMP + 3-Hydroxypropanoyl-CoA <=> ATP + CoA + Hydracrylic acid | EC 6.2.1.36
12. rxn16149 | 3-hydroxypropionate:NADP+ oxidoreductase | NADP + Hydracrylic acid <=> NADPH + H+ + 3-Oxopropanoate | EC 1.1.1.-, 1.1.1.298; dG'0 2.9 +/- 2.1 kcal/mol (dGPredictor)
13. rxn00532 | 3-oxopropanoate:NADP+ oxidoreductase (CoA-malonylating) | NADP + CoA + 3-Oxopropanoate <=> NADPH + H+ + Malonyl-CoA | EC 1.2.1.-, 1.2.1.18, 1.2.1.75
14. rxn25270 | RXN-8960.c | H2O + Mesaconyl-CoA <=> (2R,3S)-beta-methylmalyl-CoA | EC 4.2.1.148; dG'0 0.2 +/- 0.5 kcal/mol (eQuilibrator)
15. rxn25271 | RXN-8961.c | (2R,3S)-beta-methylmalyl-CoA <=> Glyoxalate + Propionyl-CoA
16. rxn00331 | (3S)-3-carboxy-3-hydroxypropanoyl-CoA glyoxylate-lyase (acetyl-CoA-forming) | Malyl-CoA <=> Acetyl-CoA + Glyoxalate | EC 4.1.3.24; dG'0 3.5 +/- 0.0 kcal/mol (openTECR)
17. rxn46671 | unnamed reaction | Acetyl-CoA + carboxybiotin-L-lysine-in-BCCP-dimers <=> Malonyl-CoA + biotin-L-lysine-in-BCCP-dimers | EC 2.1.3.15
18. rxn46233 | unnamed reaction | ATP + H2CO3 + biotin-L-lysine-in-BCCP-dimers <=> ADP + Phosphate + H+ | EC 6.3.4.14
19. rxn47473 | unnamed reaction | (nothing) => L-methylmalonyl-CoA
20. rxn00602 | (R)-Methylmalonyl-CoA CoA-carbonylmutase | L-methylmalonyl-CoA <=> Succinyl-CoA | EC 5.4.99.2; dG'0 -1.8 +/- 0.1 kcal/mol (openTECR)
21. rxn00286 | succinyl-CoA:malate CoA-transferase | Succinyl-CoA + L-Malate <=> Succinate + Malyl-CoA | EC 2.8.3.-, 2.8.3.22; dG'0 -1.0 +/- 2.0 kcal/mol (dGPredictor)

Classes: Autotrophic CO2 Fixation; CO2 Fixation; C1 Compound Utilization and Assimilation; Degradation/Utilization/Assimilation

Contains: 3-hydroxypropanoate cycle; glyoxylate assimilation; propanoyl CoA degradation I